Curated chemical-gene interactions, Comparative Toxicogenomics Database
Organism: Homo sapiens

Interactions in context:
- the compound results in increased activity of [GUCY1A1 protein binds to GUCY1B1 protein] (PMID 22171090)
- dicyanocobinamide promotes the reaction [the compound results in increased activity of [GUCY1A1 protein binds to GUCY1B1 protein]] (PMID 22171090)

Compound: 5-chloro-2-(5-chlorothiophene-2-sulfonylamino)-N-(4-(morpholine-4-sulfonyl)phenyl)benzamide (MeSH C515616)
